Kinetic measurements of one enzymatic reaction
Enterococcus casseliflavus: glycerol-3-phosphate oxidase (EC 1.1.3.21), glpO (O86963). Source: The soluble alpha-glycerophosphate oxidase from Enterococcus casseliflavus. Sequence homology with the membrane-associated dehydrogenase and kinetic analysis of the recombinant enzyme (PMID 9726992).
  - forward direction; recombinant; pH 7, 5 °C; concentration(Enzyme-FAD) 2.89e-05 M, Kd(sn-Glycerol 3-phosphate) 0.025 M, kcat 48 s^-1, concentration(sn-Glycerol 3-phosphate) 0.0125 to 0.05 M

Reaction: sn-Glycerol 3-phosphate + Enzyme-FAD <-> Glycerone phosphate + Enzyme-FADH2 (SABIO-RK)
MetaNetX Reaction: MNXR132375